GNL3 (G protein nucleolar 3)
Homo sapiens, CollecTRI2

Regulator class: candidate transcription cofactor
Content: signed links from curated resources and from text mining of abstracts (ExTRI2); counts in brackets are statements of an increase or a decrease

Activated targets (22):
- CDH2 (cadherin 2): ExTRI2; PMID 30936750
- CCND1 (cyclin D1): ExTRI2; PMID 21892090, 18211284
- NOS2 (nitric oxide synthase 2): ExTRI2; PMID 18812630
- MLST8 (MTOR associated protein MLST8): ExTRI2; PMID 24598645
- PROM1 (prominin 1): ExTRI2; PMID 21045149
- AKT1 (AKT serine/threonine kinase 1): ExTRI2; PMID 24598645
- MDM2 (MDM2 proto-oncogene): ExTRI2 (3 up, 2 down); PMID 21132010, 18426907, 19033382
- TWIST1 (twist family bHLH transcription factor 1): ExTRI2 (2 up, 0 down); PMID 22050045, 21730156
- APP (amyloid beta precursor protein): ExTRI2; PMID 29965873
- FOXP3 (forkhead box P3): ExTRI2 (3 up, 0 down); PMID 23200824
- GSK3A (glycogen synthase kinase 3 alpha): ExTRI2; PMID 29965873
- GSK3B (glycogen synthase kinase 3 beta): ExTRI2; PMID 29965873
- RASSF7 (Ras association domain family member 7): ExTRI2; PMID 37223531
- BDNF (brain derived neurotrophic factor): ExTRI2; PMID 36771498
- PRDM1 (PR/SET domain 1): ExTRI2; PMID 26749055
- PTN (pleiotrophin): ExTRI2; PMID 33358901
- IRF4 (interferon regulatory factor 4): ExTRI2; PMID 26749055
- ALB (albumin): ExTRI2; PMID 23813570
- POU5F1 (POU class 5 homeobox 1): ExTRI2; PMID 21045149
- CTNNB1 (catenin beta 1): ExTRI2; PMID 26607678
- MMP9 (matrix metallopeptidase 9): ExTRI2; PMID 30936750
- IL24 (interleukin 24): ExTRI2; PMID 33358901

Repressed targets (24):
- COL4A1 (collagen type IV alpha 1 chain): ExTRI2; PMID 30326586
- CDX2 (caudal type homeobox 2): ExTRI2 (0 up, 2 down); PMID 19449081
- CDKN1A (cyclin dependent kinase inhibitor 1A): ExTRI2 (0 up, 4 down); PMID 25699361, 24628257
- COL1A2 (collagen type I alpha 2 chain): ExTRI2; PMID 30326586
- CDKN2B (cyclin dependent kinase inhibitor 2B): ExTRI2; PMID 20021940
- CD274 (CD274 molecule): ExTRI2; PMID 32051231
- CDKN2A (cyclin dependent kinase inhibitor 2A): ExTRI2 (0 up, 3 down); PMID 20021940, 25593054
- CASP8 (caspase 8): ExTRI2; PMID 21444791
- SNCA (synuclein alpha): ExTRI2; PMID 29965873
- IFNB1 (interferon beta 1): ExTRI2 (1 up, 1 down); PMID 21226922
- TGFB1 (transforming growth factor beta 1): ExTRI2; PMID 30326586
- IL10 (interleukin 10): ExTRI2 (2 up, 1 down); PMID 26749055
- MTOR (mechanistic target of rapamycin kinase): ExTRI2; PMID 31586563
- CDH1 (cadherin 1): ExTRI2; PMID 30936750
- IL2 (interleukin 2): ExTRI2; PMID 6334140
- MYC (MYC proto-oncogene, bHLH transcription factor): ExTRI2; PMID 22081066
- TP53 (tumor protein p53): ExTRI2 (2 up, 5 down); PMID 18426907, 24628257, 25593054, 20703089, 26138242, 24769896
- SMAD3 (SMAD family member 3): ExTRI2; PMID 30326586
- FMR1 (fragile X messenger ribonucleoprotein 1): ExTRI2; PMID 24241749
- SMAD2 (SMAD family member 2): ExTRI2; PMID 30326586
- CDKN2C (cyclin dependent kinase inhibitor 2C): ExTRI2; PMID 20021940
- PLAT (plasminogen activator, tissue type): ExTRI2; PMID 23658802
- IL23A (interleukin 23 subunit alpha): ExTRI2 (1 up, 1 down); PMID 34487784
- TERF1 (telomeric repeat binding factor 1): ExTRI2; PMID 22045740, 17000763, 19713769

Targets with no sign in the literature, given a positive sign by the database's default rules (6):
- CDKN1C (cyclin dependent kinase inhibitor 1C): ExTRI2; PMID 28900302
- CORO1A (coronin 1A): ExTRI2; PMID 28900302
- IL1B (interleukin 1 beta): ExTRI2; PMID 34759744
- SIRT1 (sirtuin 1): ExTRI2; PMID 35432540
- TNF (tumor necrosis factor): ExTRI2; PMID 34759744
- VWF (von Willebrand factor): ExTRI2; PMID 28900302
